A drug

Properties:
* Component: L-Isoleucine, L-Leucine, L-Valine

Efficacy:
* Antihypoalbuminemic

The drug described above: L-Isoleucine, L-leucine and L-valine (JP18)
KEGG drug D04958
Also called: L-Isoleucine, L-leucine and L-valine; Branched chain amino acids; Livact (TN)

Classification:
* Therapeutic category of drugs in Japan > 3  Agents affecting metabolism > 32  Nutrients, tonics > 325  Protein and amino acid preparations > 3253  Amino acids mixtures
* Drugs listed in the Japanese Pharmacopoeia > Chemicals

Comment:
* Branched-chain amino acid (BCAA)
* Therapeutic category: 3253
* Product: D04958<JP>

Cross-references:
* PubChem: 17398232
